Text mining of the figure suggests these Homo sapiens genes: NOTCH2, PITX2, NOTCH4, MCIDAS, MYB, GMNC, NOTCH1, NOTCH3

Caption: Schematic representation of Mcidas and GemC1/Lynkeas role in radial glial cells fate commitment decisions. (A) Radial glial cells under physiological conditions have the ability to perform self-renewal divisions at early developmental stages, while at later stages they differentiate toward neuronal and glial cells. In addition, radial glial cells generate the adult SEZ niche cells, the multiciliated ependymal cells and the type-B1 adult neural stem cells. Mcidas and GemC1/Lynkeas control the molecular pathway responsible for the generation of multiciliated ependymal cells, acting antagonistically to Notch signaling, which maintains radial glial cells in undifferentiated state and acting upstream of c-Myb and Foxj1, known for their role in multiciliated cell differentiation. (B) Upon Mcidas and GemC1/Lynkeas overexpression there is a shift of radial glial cells fate decisions toward the multiciliated ependymal cell lineage, as the molecular pathway, involving c-Myb and Foxj1 is initiated earlier. (C) Upon Mcidas or GemC1/Lynkeas depletion, the commitment of radial glial cell toward the ependymal cell lineage is blocked, resulting in decrease of c-Myb and Foxj1 expressing cells and leads consequently to a decrease of the multiciliated ependymal cells generated in the wall of the lateral ventricles. In addition, their depletion leads to increased number of GFAP+ astroglial or astroglial-like cells suggesting a change in the fate commitment decisions of radial glial cells. RGs: radial glial cells.
Paper: Mcidas and GemC1/Lynkeas specify embryonic radial glial cells. Christina Kyrousi, et al. Neurogenesis (Austin). 2016;3(1):e1172747. PMC4973585, Figure 1
Pathway figure: Schematic representation of Mcidas and GemC1/Lynkeas role in radial glial cells fate commitment decisions
